Organism: Cereibacter sphaeroides (strain ATCC 17023 / DSM 158 / JCM 6121 / CCUG 31486 / LMG 2827 / NBRC 12203 / NCIMB 8253 / ATH 2.4.1.) (Rhodobacter sphaeroides)

Member: Light-independent protochlorophyllide reductase subunit B, gene bchB (RHOS4_18910), UniProt Q9Z5D9, EC 1.3.7.7
  chlorophyllide a + oxidized 2[4Fe-4S]-[ferredoxin] + 2 ADP + 2 phosphate = protochlorophyllide a + reduced 2[4Fe-4S]-[ferredoxin] + 2 ATP + 2 H2O [RHEA:28202]
  Cofactors: [4Fe-4S] cluster
  Function: Component of the dark-operative protochlorophyllide reductase (DPOR) that uses Mg-ATP and reduced ferredoxin to reduce ring D of protochlorophyllide (Pchlide) to form chlorophyllide a (Chlide). This reaction is light-independent. The NB-protein (BchN-BchB) is the catalytic component of the complex.
  Evidence for the pathway: by sequence model
Member: Bacteriochlorophyllide-a dehydrogenase, gene bchC (RHOS4_18690), UniProt Q02430, EC 1.1.1.396
  3-devinyl-3-(1-hydroxyethyl)chlorophyllide a + NAD(+) => 3-acetyl-3-devinylchlorophyllide a + NADH + H(+) [RHEA:48764]
  3-deacetyl-3-(1-hydroxyethyl)bacteriochlorophyllide a + NAD(+) => bacteriochlorophyllide a + NADH + H(+) [RHEA:19733]
  Function: Dehydrogenase involved in the biosynthesis of bacteriochlorophyll a (Probable). It is involved, together with BchF, BchX, BchY and BchZ, in the conversion of chlorophyllide a to bacteriochlorophyllide a (By similarity). The enzymes can act in multiple orders, resulting in the formation of different intermediates (By similarity). BchC catalyzes the oxidation of a hydroxyl group on ring A of bacteriochlorophyllide a biosynthesis intermediates, converting it to an oxo group (By similarity). It can act on two different intermediates, 3-devinyl-3-(1-hydroxyethyl)chlorophyllide a and 3-deacetyl-3-(1-hydroxyethyl)bacteriochlorophyllide a (By similarity).
  Evidence for the pathway: curator inference (PMID:8437569)
Member: Anaerobic magnesium-protoporphyrin IX monomethyl ester cyclase, gene bchE (RHOS4_18860), UniProt Q9RFD3, EC 1.21.98.3
  Mg-protoporphyrin IX 13-monomethyl ester + 3 S-adenosyl-L-methionine + H2O = 3,8-divinyl protochlorophyllide a + 3 5'-deoxyadenosine + 3 L-methionine + 4 H(+) [RHEA:49096]
  Cofactors: [4Fe-4S] cluster, adenosylcob(III)alamin
  Evidence for the pathway: by similarity
Member: Chlorophyllide a 3(1)-hydratase, gene bchF (RHOS4_18890), UniProt Q53222, EC 4.2.1.165
  chlorophyllide a + H2O => 3-devinyl-3-(1-hydroxyethyl)chlorophyllide a [RHEA:15069]
  3-deacetyl-3-vinylbacteriochlorophyllide a + H2O => 3-deacetyl-3-(1-hydroxyethyl)bacteriochlorophyllide a [RHEA:48772]
  Location: Membrane; Multi-pass membrane protein
  Function: Hydratase involved in the biosynthesis of bacteriochlorophyll a (By similarity). It is involved, together with BchC, BchX, BchY and BchZ, in the conversion of chlorophyllide a to bacteriochlorophyllide a (By similarity). The enzymes can act in multiple orders, resulting in the formation of different intermediates (By similarity). BchF catalyzes the hydration of the C3-vinyl group on ring A, converting it to a hydroxyethyl group (By similarity).
  Evidence for the pathway: curator inference
Member: Bacteriochlorophyll a synthase, gene bchG (RHOS4_18840), UniProt Q9Z5D6, EC 2.5.1.133
  bacteriochlorophyllide a + (2E,6E,10E)-geranylgeranyl diphosphate + H(+) => geranylgeranyl-bacteriochlorophyllide a + diphosphate [RHEA:49228] PMID:10809697, PMID:26258685
  Location: Cell membrane; Multi-pass membrane protein
  Evidence for the pathway: experimental (PMID:10809697)
Member: Magnesium-chelatase subunit H, gene bchH (RHOS4_18920), UniProt Q9RFD5, EC 6.6.1.1
  protoporphyrin IX + Mg(2+) + ATP + H2O = Mg-protoporphyrin IX + ADP + phosphate + 3 H(+) [RHEA:13961]
Member: Bacteriochlorophyll synthase 23 kDa chain, gene bchJ (RHOS4_18850), UniProt Q9Z5D7
Member: Light-independent protochlorophyllide reductase iron-sulfur ATP-binding protein, gene bchL (RHOS4_18930), UniProt Q9RFD6, EC 1.3.7.7
  chlorophyllide a + oxidized 2[4Fe-4S]-[ferredoxin] + 2 ADP + 2 phosphate = protochlorophyllide a + reduced 2[4Fe-4S]-[ferredoxin] + 2 ATP + 2 H2O [RHEA:28202]
  Cofactors: [4Fe-4S] cluster
  Function: Component of the dark-operative protochlorophyllide reductase (DPOR) that uses Mg-ATP and reduced ferredoxin to reduce ring D of protochlorophyllide (Pchlide) to form chlorophyllide a (Chlide). This reaction is light-independent. The L component serves as a unique electron donor to the NB-component of the complex, and binds Mg-ATP.
  Evidence for the pathway: by sequence model
Member: Light-independent protochlorophyllide reductase subunit N, gene bchN (RHOS4_18900), UniProt Q9RFD4, EC 1.3.7.7
  chlorophyllide a + oxidized 2[4Fe-4S]-[ferredoxin] + 2 ADP + 2 phosphate = protochlorophyllide a + reduced 2[4Fe-4S]-[ferredoxin] + 2 ATP + 2 H2O [RHEA:28202]
  Cofactors: [4Fe-4S] cluster
  Function: Component of the dark-operative protochlorophyllide reductase (DPOR) that uses Mg-ATP and reduced ferredoxin to reduce ring D of protochlorophyllide (Pchlide) to form chlorophyllide a (Chlide). This reaction is light-independent. The NB-protein (BchN-BchB) is the catalytic component of the complex.
  Evidence for the pathway: by sequence model
Member: Geranylgeranyl-bacteriochlorophyllide a reductase, gene bchP (RHOS4_18820), UniProt Q3J184, EC 1.3.1.111
  geranylgeranyl-bacteriochlorophyllide a + 3 NADPH + 3 H(+) => bacteriochlorophyll a + 3 NADP(+) [RHEA:41356] PMID:10572128, PMID:11872709
  Function: Reductase involved in the biosynthesis of bacteriochlorophyll a (PubMed:10572128, PubMed:11872709). It catalyzes the reduction of the geranylgeraniol esterifying group to phytol, transforming geranylgeranyl-bacteriochlorophyllide a to bacteriochlorophyll a (PubMed:10572128, PubMed:11872709). It acts by catalyzing three successive hydrogenation reactions, converting geranylgeraniol (GG) to dihydrogeranylgeraniol (DHGG), to tetrahydrogeranylgeraniol (THGG), and finally to phytol (PubMed:10572128). The enzyme can also catalyze the reduction of the isoprenoid moiety of geranylgeranyl bacteriopheophytin (BpheaGG) to generate bacteriopheophytin a (BpheaP) (PubMed:11872709).
  Evidence for the pathway: experimental (PMID:10572128)
Member: Chlorophyllide reductase 52.5 kDa chain, gene bchY (RHOS4_18670), UniProt Q02432, EC 1.3.7.15
  3-deacetyl-3-vinylbacteriochlorophyllide a + 2 oxidized [2Fe-2S]-[ferredoxin] + ADP + phosphate = chlorophyllide a + 2 reduced [2Fe-2S]-[ferredoxin] + ATP + H2O + H(+) [RHEA:37051]
  bacteriochlorophyllide a + 2 oxidized [2Fe-2S]-[ferredoxin] + ADP + phosphate = 3-acetyl-3-devinylchlorophyllide a + 2 reduced [2Fe-2S]-[ferredoxin] + ATP + H2O + H(+) [RHEA:48944]
  3-deacetyl-3-(1-hydroxyethyl)bacteriochlorophyllide a + 2 oxidized [2Fe-2S]-[ferredoxin] + ADP + phosphate = 3-devinyl-3-(1-hydroxyethyl)chlorophyllide a + 2 reduced [2Fe-2S]-[ferredoxin] + ATP + H2O + H(+) [RHEA:48948]
  Location: Cell membrane; Multi-pass membrane protein

Pathway: bacteriochlorophyll biosynthesis (light-independent) (porphyrin-containing compound metabolism) in Cereibacter sphaeroides (strain ATCC 17023 / DSM 158 / JCM 6121 / CCUG 31486 / LMG 2827 / NBRC 12203 / NCIMB 8253 / ATH 2.4.1.) (Rhodobacter sphaeroides).
